MFS transporter, DHA1 family, dityrosine transporter
KEGG ortholog K28510
Symbol: DTR1
